# Musca-aurin-VII
KEGG compound C08562
Also called: Muscaaurin VII

[Properties]
* Formula: C15H16N4O6
* Exact mass: 348.1070
* Mol weight: 348.31

[Classification]
* Phytochemical compounds > Amino acid related compounds > Betalains > Betaxanthins

[Cross-references]
* CAS: 81943-08-0
* PubChem: 10755
* KNApSAcK: C00001601
* NIKKAJI: J2.766.284F
